Pathway: phospholipid metabolism
Organism: Petrotoga mobilis (strain DSM 10674 / SJ95)

Class: Lipid metabolism

Member: Phosphate acyltransferase, gene plsX (Pmob_1845), UniProt A9BGV3, EC 2.3.1.274
  a fatty acyl-[ACP] + phosphate = an acyl phosphate + holo-[ACP] [RHEA:42292]
  Location: Cytoplasm
  Evidence for the pathway: by sequence model
